iMM1415: Alkaloid biosynthesis II
Organism: Mus musculus
5 reactions and 5 genes.

1. Carboxylesterase (cocaine) (er) (COKECBESr), EC 3.1.1.84
   Cocaine + H2O => Benzoate + Ecgonine methyl ester + H+  (endoplasmic reticulum)
   Genes: Ces2h

2. Ecgonine methyl esterase (ER) (EGMESTr), EC 3.1.1.-
   Ecgonine methyl ester + H2O => Ecgon r + H+ + Methanol  (endoplasmic reticulum)
   Genes: Aadac

3. Ecgonine isomerase (ER) (ECGISOr), EC 5.1.-.-
   Ecgon r <=> Pseudoecgonine  (endoplasmic reticulum)

4. Pseudoecgonine CoA transferase (ER) (PECGONCOATr)
   ATP C10H12N5O13P3 + Coenzyme A + H+ + Pseudoecgonine => AMP C10H12N5O7P + Pseudoecgonyl-CoA + Diphosphate  (endoplasmic reticulum)

5. N-Methylputrescine:oxygen oxidoreductase (deaminating) (NMPTRCOX), EC 1.4.3.21, 1.4.3.6
   N-Methylputrescine + O2 => 1-Methylpyrrolinium + Hydrogen peroxide + Ammonium  (cytosol)
   Genes: Aoc1 or Aoc2 or Aoc3 or Aoc2